FAT1 (SGD:S000000245)
Organism: Saccharomyces cerevisiae S288C
Type: Gene Ontology causal activity model

Annotated activities:
- FAT1 has long-chain fatty acid transmembrane transporter activity [mutant phenotype: PMID 9079682]
- FAT1 acts in long-chain fatty acid import into cell [mutant phenotype: PMID 10880966]
- FAT1 acts in very long-chain fatty acid metabolic process [mutant phenotype: PMID 9988704]
- FAT1 acts in protein quality control for misfolded or incompletely synthesized proteins [mutant phenotype: PMID 31746669]
- FAT1 has very long-chain fatty acid-CoA ligase activity [mutant phenotype: PMID 9660783]
Other statements:
- FAT1 (located in cell periphery) [high throughput direct assay: PMID 26928762]
- FAT1 (located in cytoplasmic side of plasma membrane) [direct assay: PMID 17679730]
- FAT1 (located in endoplasmic reticulum) [direct assay: PMID 9988704]
- FAT1 (located in fungal-type vacuole membrane) [high throughput direct assay: PMID 26928762]
- FAT1 (located in lipid droplet) [direct assay: PMID 10515935]
- FAT1 (located in peroxisome) [mutant phenotype: PMID 9660783]